Organism: Meyerozyma guilliermondii (strain ATCC 6260 / CBS 566 / DSM 6381 / JCM 1539 / NBRC 10279 / NRRL Y-324) (Yeast) (Candida guilliermondii)

Member: Trimethyllysine dioxygenase, gene PGUG_00921, UniProt A5DCB6, EC 1.14.11.8
  N(6),N(6),N(6)-trimethyl-L-lysine + 2-oxoglutarate + O2 = (3S)-3-hydroxy-N(6),N(6),N(6)-trimethyl-L-lysine + succinate + CO2 [RHEA:14181]
  Cofactors: Fe(2+), L-ascorbate
  Function: Converts trimethyllysine (TML) into hydroxytrimethyllysine (HTML) in the carnitine biosynthesis pathway.
  Evidence for the pathway: by similarity

Pathway: carnitine biosynthesis (amine and polyamine biosynthesis) in Meyerozyma guilliermondii (strain ATCC 6260 / CBS 566 / DSM 6381 / JCM 1539 / NBRC 10279 / NRRL Y-324) (Yeast) (Candida guilliermondii).
